Drug: Hexylresorcinol (USP)
KEGG drug D04441

Properties
  Formula: C12H18O2
  Exact mass: 194.1307
  Mol weight: 194.27

Efficacy
  Anthelmintic, Antiseptic

Classification
  Anatomical Therapeutic Chemical (ATC) classification > R RESPIRATORY SYSTEM > R02 THROAT PREPARATIONS > R02A THROAT PREPARATIONS > R02AA Antiseptics > R02AA12 Hexylresorcinol

Comment
  ATC code: R02AA12

Cross-references
  CAS: 136-77-6
  PubChem: 47206311
  LigandBox: D04441
  NIKKAJI: J2.020F
